MDGA1: pathway-derived functional interactions
Reactome functional interaction network. Organism: Homo sapiens.

- MDGA1 is acted on by [catalysis] GPLD1.